The Bacterial/Archaeal Nanocompartment Encapsulin Shell Protein2 (BANC-SP2) Family (TC 1.S.7)
============================================================

Transporter Classification Database family. Class 1: Channels/Pores; subclass 1.S: .

The Bacterial/Archaeal Nanocompartment Encapsulin Shell Protein2 (BANC-SP2) Family These proteins may be distantly homologous or similar in size to those in TC family 1.S.6, They are all called 'encapsulins'. Pores in encapsulins have been engineered as a general strategy to improve protein-based enzyme nanoreactor performance (Kwon et al. 2024). Cargo enzymes include ferroxidases involved in iron storage, peroxidases involved in oxidative stress resistance, cysteine desulfurases involved in sulfur storage, and terpene cyclases involved in terpenoid biosynthesis (Dutcher et al. 2024). Enzyme encapsulation inside encapsulin shells can convey a number of distinct advantages, such as the formation of an optimized reaction environment, enzyme co-localization, intermediate sequestration, and the exclusion of unwanted proteins and molecules. The encapsulin shell may also serve to regulate cargo enzymes by modulating the flux of small molecule metabolites through its pores whilst stabilizing the oligomeric state of enzymatic cargo. Encapsulins are found in at least 35 prokaryotic phyla and have been classified into four distinct families based on operon structure and shell protein phylogeny (6, 33). Family 2, the most abundant class of encapsulins, is further subdivided into Family 2A and Family 2B based on the absence or presence, respectively, of a putative cyclic nucleotide binding domain (CBD) inserted into the E-loop of the HK97 fold encapsulin shell protein (Dutcher et al. 2024)